Causal activity model. Organism: Homo sapiens.

1. alpha-aminoacyl-tRNA binding, enabled by NEMF [direct assay: PMID 33909987]
   input: Ala-tRNA(Ala) [PMID 33909987]
   occurs in: cytosolic ribosome [PMID 33909987]
   part of: CAT tailing [PMID 33909987]
   is causally upstream of, positive effect (+) step 2 (ANKZF1 RNA endonuclease activity) [direct assay: PMID 33909987]

2. RNA endonuclease activity, enabled by ANKZF1 [direct assay: PMID 31011209]
   output: tRNA precursor [PMID 31011209]
   part of: rescue of stalled cytosolic ribosome [PMID 31011209]
   directly positively regulates (+) step 3 (ELAC1 tRNA-specific ribonuclease activity) [direct assay: PMID 31011209]

3. tRNA-specific ribonuclease activity, enabled by ELAC1 [direct assay: PMID 32075755]
   input: tRNA precursor [PMID 32075755]
   part of: tRNA 3'-end processing (part of rescue of stalled cytosolic ribosome) [PMID 32075755]
   directly positively regulates (+) step 4 (TRNT1 CCA tRNA nucleotidyltransferase activity) [direct assay: PMID 32075755]

4. CCA tRNA nucleotidyltransferase activity, enabled by TRNT1 [direct assay: PMID 32075755]
   part of: tRNA 3'-terminal CCA addition (part of rescue of stalled cytosolic ribosome) [PMID 32075755]

Gene products: ANKZF1, ELAC1, NEMF, TRNT1

Model: tRNA repair and recycling by ANKZF1, ELAC1 and TRNT1 following activity of the RQC complex in response to stalled ribosomes (Human)